Reaction: 5,10-Methylenetetrahydrofolate + dUMP + FADH2 <-> dTMP + FAD + 5,6,7,8-Tetrahydrofolate (SABIO-RK)